Hydrogen sulfide in DN
The Role of Hydrogen Sulfide in Renal System. Xu Cao, et al. Front Pharmacol. 2016;7:385. PMC5067532, F3

Hydrogen sulfide in DN. (A) ROS mediated MMP-9 up-regulation reduces the level of CBS and CSE in DN. (B) Mechanisms underlying the protective effect of H2S in DN. (1) H2S inhibits ROS formation by activating Nrf2 pathway; (2) H2S activates AMPK, thereby suppressing PI3K/Akt/mTORC1 signaling and subsequent protein synthesis; (3) H2S stimulates NO formation by induction of iNOS expression which inhibits NOX4 level and ROS production. ROS, reactive oxygen species; MMP-9, matrix metalloproteinase-9; AMPK, AMP-activated protein kinase; NO, nitric oxide; iNOS, inducible nitric oxide synthase; mTOR, mechanistic target of rapamycin.

Text mining of the figure suggests these Homo sapiens genes: NOX4, MTOR, CBS
Text mining of the figure suggests these Mus musculus genes: hs, Nox4, Mtor, Cbs
